A mathematical model


Species
- adp: initial 1.3e-05
- NADH: initial 5e-07
- atp: initial 0.0082
- PCr: initial 0.03467
- G1P: initial 5e-05
- P: initial 0.0041
- G6P: initial 0.00075
- F6P: initial 0.0002
- FDP: initial 7e-05
- DHAP: initial 7e-05
- GAP: initial 3e-05
- DPG: initial 6.5e-05
- P3G: initial 5e-05
- P2G: initial 5e-06
- LAC: initial 0.0013
- Cr: initial 0.00533
- amp: initial 2e-08
- PEP: initial 1e-05
- PYR: initial 0.000144
- NAD: initial 0.0005
- Gly: initial 0.112; fixed
- LACo: initial 0; fixed

Reactions
1. vgp: P + Gly <=> G1P
   modifier: amp (raises the rate)
   rate = fracA_1 * (Vfgly_1 * P * Gly / (KgpAigly_1 * KgpApi_1) / (1 + Gly / KgpAglyf_1 + P / KgpApi_1 + Gly * P / (KgpAglyf_1 * KgpAipi_1) + Gly / KgpAglyb_1 + G1P / KgpAg1p_1 + Gly * G1P / (KgpAig1p_1 * KgpAglyb_1)) - Vfgly_1 * KgpAglyb_1 * KgpAig1p_1 / (KgpAigly_1 * KgpApi_1 * 0.31) * G1P * Gly / (KgpAglyb_1 * KgpAig1p_1) / (1 + Gly / KgpAglyf_1 + P / KgpApi_1 + Gly * P / (KgpAglyf_1 * KgpAipi_1) + Gly / KgpAglyb_1 + G1P / KgpAg1p_1 + Gly * G1P / (KgpAig1p_1 * KgpAglyb_1))) + fracB_1 * (amp^nH_1 / (Kgpamp_1^nH_1 * 0.02) / (1 + amp^nH_1 / (Kgpamp_1^nH_1 * 0.02)) * Vfgly_1 * P * Gly / (KgpBiglyf_1 * KgpBpi_1) / (1 + Gly / KgpBipi_1 + P / KgpBiglyf_1 + Gly / KgpBiglyb_1 + G1P / KgpBig1p_1 + Gly * P / (KgpBiglyf_1 * KgpBpi_1) + Gly * G1P / (KgpBg1p_1 * KgpBiglyb_1)) - amp^nH_1 / (Kgpamp_1^nH_1 * 0.02) / (1 + amp^nH_1 / (Kgpamp_1^nH_1 * 0.02)) * Vfgly_1 * KgpBg1p_1 * KgpBiglyb_1 / (KgpBiglyf_1 * KgpBpi_1 * 0.31) * G1P * Gly / (KgpBg1p_1 * KgpBiglyb_1) / (1 + Gly / KgpBipi_1 + P / KgpBiglyf_1 + Gly / KgpBiglyb_1 + G1P / KgpBig1p_1 + Gly * P / (KgpBiglyf_1 * KgpBpi_1) + Gly * G1P / (KgpBg1p_1 * KgpBiglyb_1)))
   with fracA_1 = 0.4, Vfgly_1 = 0.05, KgpAigly_1 = 0.002, KgpApi_1 = 0.004, KgpAglyf_1 = 0.0017, KgpAipi_1 = 0.0047, KgpAglyb_1 = 0.00015, KgpAg1p_1 = 0.0027, KgpAig1p_1 = 0.0101, fracB_1 = 0.6, nH_1 = 1.75, Kgpamp_1 = 9.7e-05, KgpBiglyf_1 = 0.015, KgpBpi_1 = 0.0002, KgpBipi_1 = 0.0046, KgpBiglyb_1 = 0.0044, KgpBig1p_1 = 0.0074, KgpBg1p_1 = 0.0015
2. vpglm: G1P <=> G6P
   rate = (Vfpglm_2 * G1P / Kpglmg1p_2 - Vfpglm_2 * Kpglmg6p_2 / (Kpglmg1p_2 * 16.62) * G6P / Kpglmg6p_2) / (1 + G1P / Kpglmg1p_2 + G6P / Kpglmg6p_2)
   with Vfpglm_2 = 0.48, Kpglmg1p_2 = 6.3e-05, Kpglmg6p_2 = 3e-05
3. vpgi: G6P <=> F6P
   rate = (Vbpgi_3 * Kpgig6p_3 / Kpgif6p_3 * 0.45 * G6P / Kpgig6p_3 - Vbpgi_3 * F6P / Kpgif6p_3) / (1 + F6P / Kpgif6p_3 + G6P / Kpgig6p_3)
   with Vbpgi_3 = 0.88, Kpgig6p_3 = 0.00048, Kpgif6p_3 = 0.000119
4. vpfk: atp + F6P <=> adp + FDP
   modifier: amp (raises the rate)
   rate = Vfpfk_4 * atp * F6P * (1 + Kpfkatp_4 * Kpfkf6p_4 * Lo_4 * (1 + en_4 * amp / Kpfkamp_4)^4 * (1 + atp / Kpfkiatp_4)^4 * ((1 + atp / KpfkatpT_4) * (1 + F6P / Kpfkf6pT_4) + FDP / KpfkfdpT_4 + adp * (1 + FDP / KpfkfdpT_4) / KpfkadpT_4)^3 / (KpfkatpT_4 * Kpfkf6pT_4 * (1 + amp / Kpfkamp_4)^4 * (1 + dn_4 * atp / Kpfkiatp_4)^4 * ((1 + atp / Kpfkatp_4) * (1 + F6P / Kpfkf6p_4) + FDP / Kpfkfdp_4 + adp * (1 + FDP / Kpfkfdp_4) / Kpfkadp_4)^3)) / (Kpfkatp_4 * Kpfkf6p_4 * ((1 + atp / Kpfkatp_4) * (1 + F6P / Kpfkf6p_4) + FDP / Kpfkfdp_4 + adp * (1 + FDP / Kpfkfdp_4) / Kpfkadp_4) * (1 + Lo_4 * (1 + en_4 * amp / Kpfkamp_4)^4 * (1 + atp / Kpfkiatp_4)^4 * ((1 + atp / KpfkatpT_4) * (1 + F6P / Kpfkf6pT_4) + FDP / KpfkfdpT_4 + adp * (1 + FDP / KpfkfdpT_4) / KpfkadpT_4)^4 / ((1 + amp / Kpfkamp_4)^4 * (1 + dn_4 * atp / Kpfkiatp_4)^4 * ((1 + atp / Kpfkatp_4) * (1 + F6P / Kpfkf6p_4) + FDP / Kpfkfdp_4 + adp * (1 + FDP / Kpfkfdp_4) / Kpfkadp_4)^4))) - 0.00411743 * Vfpfk_4 * adp * FDP * (1 + Kpfkatp_4 * Kpfkf6p_4 * Lo_4 * (1 + en_4 * amp / Kpfkamp_4)^4 * (1 + atp / Kpfkiatp_4)^4 * ((1 + atp / KpfkatpT_4) * (1 + F6P / Kpfkf6pT_4) + FDP / KpfkfdpT_4 + adp * (1 + FDP / KpfkfdpT_4) / KpfkadpT_4)^3 / (KpfkatpT_4 * Kpfkf6pT_4 * (1 + amp / Kpfkamp_4)^4 * (1 + dn_4 * atp / Kpfkiatp_4)^4 * ((1 + atp / Kpfkatp_4) * (1 + F6P / Kpfkf6p_4) + FDP / Kpfkfdp_4 + adp * (1 + FDP / Kpfkfdp_4) / Kpfkadp_4)^3)) / (Kpfkatp_4 * Kpfkf6p_4 * ((1 + atp / Kpfkatp_4) * (1 + F6P / Kpfkf6p_4) + FDP / Kpfkfdp_4 + adp * (1 + FDP / Kpfkfdp_4) / Kpfkadp_4) * (1 + Lo_4 * (1 + en_4 * amp / Kpfkamp_4)^4 * (1 + atp / Kpfkiatp_4)^4 * ((1 + atp / KpfkatpT_4) * (1 + F6P / Kpfkf6pT_4) + FDP / KpfkfdpT_4 + adp * (1 + FDP / KpfkfdpT_4) / KpfkadpT_4)^4 / ((1 + amp / Kpfkamp_4)^4 * (1 + dn_4 * atp / Kpfkiatp_4)^4 * ((1 + atp / Kpfkatp_4) * (1 + F6P / Kpfkf6p_4) + FDP / Kpfkfdp_4 + adp * (1 + FDP / Kpfkfdp_4) / Kpfkadp_4)^4)))
   with Vfpfk_4 = 0.056, Kpfkatp_4 = 8e-05, Kpfkf6p_4 = 0.00018, Lo_4 = 13, en_4 = 0.01, Kpfkamp_4 = 6e-05, Kpfkiatp_4 = 0.00087, KpfkatpT_4 = 0.00025, Kpfkf6pT_4 = 0.02, KpfkfdpT_4 = 0.0042, KpfkadpT_4 = 0.00271, dn_4 = 0.01, Kpfkfdp_4 = 0.0042, Kpfkadp_4 = 0.00271
5. vald: FDP <=> DHAP + GAP
   rate = (Vfald_5 * FDP / Kaldfdp_5 - Vfald_5 * Kaldgap_5 * Kalddhap_5 / (Kaldfdp_5 * 9.5e-05) * DHAP * GAP / (Kaldgap_5 * Kalddhap_5)) / (1 + FDP / Kaldfdp_5 + GAP / Kaldgap_5 + DHAP / Kalddhap_5)
   with Vfald_5 = 0.104, Kaldfdp_5 = 0.0005, Kaldgap_5 = 0.001, Kalddhap_5 = 0.002
6. vtpi: GAP <=> DHAP
   rate = (Vftpi_6 * GAP / Ktpigap_6 - Vftpi_6 * Ktpidhap_6 / (Ktpigap_6 * 19.2) * DHAP / Ktpidhap_6) / (1 + GAP / Ktpigap_6 + DHAP / Ktpidhap_6)
   with Vftpi_6 = 12, Ktpigap_6 = 0.00032, Ktpidhap_6 = 0.00061
7. vgapdh: P + GAP + NAD <=> NADH + DPG
   rate = ((-11.236) * Vfgad_7 * DPG * NADH / (Kgapdhgap_7 * Kgapdhnad_7 * Kgapdhpi_7) + Vfgad_7 * GAP * NAD * P / (Kgapdhgap_7 * Kgapdhnad_7 * Kgapdhpi_7)) / (1 + DPG / Kgapdh13dpg_7 + GAP / Kgapdhgap_7 + NAD / Kgapdhnad_7 + GAP * NAD / (Kgapdhgap_7 * Kgapdhnad_7) + NADH / Kgapdhnadh_7 + DPG * NADH / (Kgapdh13dpg_7 * Kgapdhnadh_7) + P / Kgapdhpi_7 + GAP * NAD * P / (Kgapdhgap_7 * Kgapdhnad_7 * Kgapdhpi_7))
   with Vfgad_7 = 1.65, Kgapdhgap_7 = 2.5e-06, Kgapdhnad_7 = 9e-05, Kgapdhpi_7 = 0.00029, Kgapdh13dpg_7 = 8e-07, Kgapdhnadh_7 = 3.3e-06
8. vpgk: adp + DPG <=> atp + P3G
   rate = (57109 * Vbpgk_8 * adp * DPG / (Kpgk3pg_8 * Kpgkatp_8) - Vbpgk_8 * atp * P3G / (Kpgk3pg_8 * Kpgkatp_8)) / (1 + adp / Kpgkadp_8 + atp / Kpgkatp_8 + DPG / Kpgk13dpg_8 + adp * DPG / (Kpgk13dpg_8 * Kpgkadp_8) + P3G / Kpgk3pg_8 + atp * P3G / (Kpgk3pg_8 * Kpgkatp_8))
   with Vbpgk_8 = 1.12, Kpgk3pg_8 = 0.0012, Kpgkatp_8 = 0.00035, Kpgkadp_8 = 8.3e-05, Kpgk13dpg_8 = 1.9e-06
9. vpgm: P3G <=> P2G
   rate = (Vfpgm_9 * P3G / Kpgm3pg_9 - Vfpgm_9 * Kpgm2pg_9 / (Kpgm3pg_9 * 0.18) * P2G / Kpgm2pg_9) / (1 + P3G / Kpgm3pg_9 + P2G / Kpgm2pg_9)
   with Vfpgm_9 = 1.12, Kpgm3pg_9 = 0.0002, Kpgm2pg_9 = 1.4e-05
10. ven: P2G <=> PEP
   rate = (Vfen_10 * P2G / Ken2pg_10 - Vfen_10 * Kenpep_10 / (Ken2pg_10 * 0.49) * PEP / Kenpep_10) / (1 + P2G / Ken2pg_10 + PEP / Kenpep_10)
   with Vfen_10 = 0.192, Ken2pg_10 = 0.0001, Kenpep_10 = 0.00037
11. vpk: adp + PEP <=> atp + PYR
   rate = (Vfpk_11 * PEP * adp / (Kpkpep_11 * Kpkadp_11) - Vfpk_11 * Kpkpyr_11 * Kpkatp_11 / (Kpkpep_11 * Kpkadp_11 * 10304) * PYR * atp / (Kpkpyr_11 * Kpkatp_11)) / (1 + PEP / Kpkpep_11 + adp / Kpkadp_11 + PEP * adp / (Kpkpep_11 * Kpkadp_11) + atp / Kpkatp_11 + PYR / Kpkpyr_11 + PYR * atp / (Kpkpyr_11 * Kpkatp_11))
   with Vfpk_11 = 1.44, Kpkpep_11 = 8e-05, Kpkadp_11 = 0.0003, Kpkpyr_11 = 0.00705, Kpkatp_11 = 0.00113
12. vldh: NADH + PYR <=> LAC + NAD
   rate = (Vfldh_12 * PYR * NADH / (Kldhpyr_12 * Kldhnadh_12) - Vfldh_12 * Kldhlac_12 * Kldhnad_12 / (Kldhpyr_12 * Kldhnadh_12 * 16198) * LAC * NAD / (Kldhlac_12 * Kldhnad_12)) / (1 + PYR / Kldhpyr_12 + NADH / Kldhnadh_12 + PYR * NADH / (Kldhpyr_12 * Kldhnadh_12) + LAC / Kldhlac_12 + NAD / Kldhnad_12 + LAC * NAD / (Kldhlac_12 * Kldhnad_12))
   with Vfldh_12 = 1.92, Kldhpyr_12 = 0.000335, Kldhnadh_12 = 2.167e-06, Kldhlac_12 = 0.01717, Kldhnad_12 = 0.000849
13. vck: atp + Cr <=> adp + PCr
   rate = (VrevCK_13 * atp * Cr / (Kckiatp_13 * Kckcr_13) - VrevCK_13 * KeqCK_13 / (Kckiatp_13 * Kckcr_13 / (Kckiadp_13 * KckPCr_13)) * adp * PCr / (Kckiadp_13 * KckPCr_13)) / (1 + adp / Kckiadp_13 + PCr / KckiPCr_13 + PCr * adp / (Kckiadp_13 * KckPCr_13) + atp / Kckiatp_13 + Cr * atp / (Kckcr_13 * Kckiatp_13))
   with VrevCK_13 = 0.5, Kckiatp_13 = 0.0035, Kckcr_13 = 0.0038, KeqCK_13 = 233, Kckiadp_13 = 0.000135, KckPCr_13 = 0.00111, KckiPCr_13 = 0.0039
14. vadk: atp + amp <=> 2 adp
   rate = (Vfadk_14 * atp * amp / (Kadkatp_14 * Kadkamp_14) - Vfadk_14 * Kadkadp_14^2 / (Kadkamp_14 * Kadkatp_14 * 2.21) * (adp / Kadkadp_14)^2) / (1 + atp / Kadkatp_14 + amp / Kadkamp_14 + atp * amp / (Kadkatp_14 * Kadkamp_14) + 2 * adp / Kadkadp_14 + adp^2 / Kadkadp_14^2)
   with Vfadk_14 = 0.88, Kadkatp_14 = 0.00027, Kadkamp_14 = 0.00032, Kadkadp_14 = 0.00035
15. vatpase: atp <=> adp + P
   rate = k_15 * atp
   with k_15 = 0.075
16. vfout: LAC <=> LACo
   rate = kout_16 * LAC
   with kout_16 = 0.2

This is Lambeth2002_Glycogenolysis (BioModels MODEL6623617994).

Publication: PMID 12220081